Pathway: L-fucose metabolism
Organism: Bos taurus (Bovine)

Class: Carbohydrate metabolism

Member: Fucose mutarotase, gene FUOM, UniProt Q0P563, EC 5.1.3.29
  alpha-L-fucose = beta-L-fucose [RHEA:25580]
  Function: Involved in the interconversion between alpha- and beta-L-fucoses. L-Fucose (6-deoxy-L-galactose) exists as alpha-L-fucose (29.5%) and beta-L-fucose (70.5%), the beta-form is metabolized through the salvage pathway. GDP-L-fucose formed either by the de novo or salvage pathways is transported into the endoplasmic reticulum, where it serves as a substrate for N- and O-glycosylations by fucosyltransferases. Fucosylated structures expressed on cell surfaces or secreted in biological fluids are believed to play a critical role in cell-cell adhesion and recognition processes.
  Evidence for the pathway: by similarity
